Organism: Chlorobium phaeobacteroides (strain BS1)

Sub-pathway: CMP-3-deoxy-D-manno-octulosonate from 3-deoxy-D-manno-octulosonate and CTP
Step 1 of 1: 3-deoxy-manno-octulosonate cytidylyltransferase, gene kdsB (Cphamn1_2065), UniProt B3EMY6, EC 2.7.7.38
  3-deoxy-alpha-D-manno-oct-2-ulosonate + CTP = CMP-3-deoxy-beta-D-manno-octulosonate + diphosphate [RHEA:23448]
  Location: Cytoplasm
  Evidence for the pathway: by sequence model

Pathway: CMP-3-deoxy-D-manno-octulosonate biosynthesis (nucleotide-sugar biosynthesis) in Chlorobium phaeobacteroides (strain BS1).
